2,3-Dehydro-UWM6 (cpd19942) in ModelSEED biochemistry

formula C19H16O5, charge 0, mass 324.0; SMILES CC1=CC(=O)[C@@H]2c3cc4cccc(O)c4c(O)c3C(=O)C[C@]2(O)C1; InChIKey DAZPSZLIQWNPOM-PKOBYXMFSA-N

Synonyms: Prejadomycin; prejadomycin

KEGG C18679; MetaCyc CPD-12950

Formed in:
- UWM6 <=> H2O + 2,3-Dehydro-UWM6 (rxn16183)
- H2O [inside] + ATP [inside] + 2,3-Dehydro-UWM6 [inside] => ADP [inside] + Phosphate [inside] + H+ [inside] + 2,3-Dehydro-UWM6 [outside] (rxn18723, EC 3.6.3.44)
Consumed in:
- 2,3-Dehydro-UWM6 => 4 H+ + Dehydrorabelomycin (rxn16184)
- L-Isoleucine + 2,3-Dehydro-UWM6 => H2O + CO2 + Jadomycin A (rxn16185)
- O2 + 2,3-Dehydro-UWM6 + NADH-P-OR-NOP <=> 2 H2O + 8-methyltetraphene-1,5,6,11,12-pentol + NAD-P-OR-NOP (rxn22288)
- NADPH + O2 + 2,3-Dehydro-UWM6 => 2 H2O + NADP + 8-methyltetraphene-1,5,6,11,12-pentol (rxn37100)
- NADH + O2 + 2,3-Dehydro-UWM6 => 2 H2O + NAD + 8-methyltetraphene-1,5,6,11,12-pentol (rxn37101)